SUPV3L1: innate immunity interactions
Curated in InnateDB. Organism: Homo sapiens.

ZMAT3 interacts with SUPV3L1 (physical association). anti tag coimmunoprecipitation, epithelial cell, embryonic kidney cell line, PMID 26186194